RIPK2 (receptor interacting serine/threonine kinase 2)
Homo sapiens, CollecTRI2

Regulator class: other regulator or complex
Content: signed links from curated resources and from text mining of abstracts (ExTRI2); counts in brackets are statements of an increase or a decrease

Activated targets (1):
- IL12B (interleukin 12B): GOA; PMID 22412986
